# hsa-miR-4802-3p

Organism: Homo sapiens
Source: DIANA-TarBase

Experimentally supported targets (29):
- AFF1 (ALF transcription elongation factor 1)
- ANAPC10 (anaphase promoting complex subunit 10)
- APPBP2 (amyloid beta precursor protein binding protein 2)
- BTBD7 (BTB domain containing 7)
- CARINH (colitis associated IRF1 antisense regulator of intestinal homeostasis)
- CCND2 (cyclin D2)
- CD58 (CD58 molecule)
- CD84 (CD84 molecule)
- CFL2 (cofilin 2)
- CORO1A (coronin 1A)
- CYB561D1 (cytochrome b561 family member D1)
- DNAJC5 (DnaJ heat shock protein family (Hsp40) member C5)
- GMFB (glia maturation factor beta)
- KBTBD8 (kelch repeat and BTB domain containing 8)
- KDM4B (lysine demethylase 4B)
- MAP3K3 (mitogen-activated protein kinase kinase kinase 3)
- MMD (monocyte to macrophage differentiation associated)
- MOB3B (MOB kinase activator 3B)
- MTMR9 (myotubularin related protein 9)
- PCMTD1 (protein-L-isoaspartate (D-aspartate) O-methyltransferase domain containing 1)
- PRDM1 (PR/SET domain 1)
- RLIM (ring finger protein, LIM domain interacting)
- SETX (senataxin)
- STT3B (STT3 oligosaccharyltransferase complex catalytic subunit B)
- TRAF3 (TNF receptor associated factor 3)
- ZBTB33 (zinc finger and BTB domain containing 33)
- ZFP36L1 (ZFP36 like 1 zinc finger CCCH-type)
- ZNF146 (zinc finger protein 146)
- ZNF597 (zinc finger protein 597)
